EC 1.8.4.12: peptide-methionine (R)-S-oxide reductase (BRENDA) (part 3 of 7)
Source tissue in Arabidopsis thaliana: high expression level of the plastidic isozyme pPMSR in photosynthetic active tissue [Gustavsson 2002]; leaf [Vieira Dos Santos 2005, Laugier 2010]; flower (low expression) [Li 2012]; leaf (low expression) [Li 2012]; root (highest expression in roots) [Li 2012]; stem [Li 2012]
Variants in Arabidopsis thaliana: C151A (site-directed mutagenesis, activity with Hsp21 is similar to the wild-type enzyme) [Gustavsson 2002]; cells lacking MsrB show increased sensitivity to oxidative damage, and methionine-(R)-S-oxide accumulation [Moskovitz 2005b]; C116S (MSRB1 mutant with decreased kcat values for dabsyl-L-methionine (R)-sulfoxide compared to the wild type enzyme) [Tarrago 2009]; C134T (MSRB2 mutant with increased kcat values for dabsyl-L-methionine (R)-sulfoxide compared to the wild type enzyme) [Tarrago 2009]; T132A (MSRB1 mutant with decreased kcat values for dabsyl-L-methionine (R)-sulfoxide compared to the wild type enzyme) [Tarrago 2009]; T132C (MSRB1 mutant with decreased kcat values for dabsyl-L-methionine (R)-sulfoxide compared to the wild type enzyme) [Tarrago 2009]
Molecular weight in Arabidopsis thaliana: 16610 Da (reduced isoform MSRB1, MALDI-TOF mass spectrometry) [Tarrago 2009]; 16620 Da (reduced isoform MSRB1, calculated from amino acid sequence) [Tarrago 2009]; 16860 Da (reduced isoform MSRB2, calculated from amino acid sequence) [Tarrago 2009]; 16860 Da (reduced isoform MSRB2, MALDI-TOF mass spectrometry) [Tarrago 2009]
pH optimum in Arabidopsis thaliana: 7.8 (assay at) [Gustavsson 2002]
Temperature optimum in Arabidopsis thaliana: 25 °C (assay at) [Gustavsson 2002]
Cloning in Arabidopsis thaliana: expression of the plastidic isozyme pPMSR in Escherichia coli strain BL21(DE3) without the chloroplast signal sequence [Gustavsson 2002]; DNA and amino acid sequence determination and analysis of plastidic isozymes MsrB1 and MsrB2, functional expression in Escherichia coli [Vieira Dos Santos 2005]; expressed in Escherichia coli M15rep4 cells [Tarrago 2009]; overexpression in Arabidopsis thaliana [Roy 2017]
Purification in Arabidopsis thaliana: recombinant plastidic isozyme pPMSR from Escherichia coli strain BL21(DE3) [Gustavsson 2002]; recombinant plastidic isozymes MsrB1 and MsrB2 from Escherichia coli [Vieira Dos Santos 2005]; HiTrap column chromatography and Sephadex G-25 gel filtration [Tarrago 2009]
Application in Arabidopsis thaliana: biotechnology (enzyme is a target for modification of redox-dependent regulation) [Gustavsson 2002]
Names used in Arabidopsis thaliana: methionine sulfoxide reductase [Moskovitz 2005a]; MsrB [Moskovitz 2005a, Moskovitz 2005b, Vieira Dos Santos 2005]; peptide methionine sulfoxide reductase [Gustavsson 2002]; PMSR [Gustavsson 2002]; methionine sulfoxide reductase B [Moskovitz 2005b, Vieira Dos Santos 2005, Tarrago 2009, Laugier 2010, Tarrago 2010, Li 2012]; the enzyme belongs to the Msr family of enzymes [Moskovitz 2005b]; methionine sulfoxide reductase MsrB3 [Kwon 2007]; MsrB3 [Kwon 2007]; MSRB1 (isoform) [Tarrago 2009, Laugier 2010]; MsrB2 (isoform) [Tarrago 2009, Laugier 2010]; 1-Cys methionine sulfoxide reductase B [Tarrago 2010]; 1-Cys MSRB [Tarrago 2010]; MSRB1 [Tarrago 2010]; MsrB7 (isoform) [Li 2012]; MsrB8 (isoform) [Li 2012]; methionine sulfoxide reductase B8 [Roy 2017]

Protein in Escherichia coli: gene msrB, enzyme SelR which is a selenoprotein, enzyme is organized in a fusion protein together with MsrA, EC 1.8.4.B2 [Grimaud 2001]; studied in [Weissbach 2002, Moskovitz 2005a, Boschi-Muller 2005, Petropoulos 2005, Sagher 2006, Olry 2005]; wild-type strain MC1061, isozyme MsrB and a membrane-associated isozyme [Spector 2003]; enzyme forms MsrB, and other enzyme forms, e.g. Mem-R,S-Msr, overview [Etienne 2003]; enzyme forms MsrB and Mem-R,S-Msr [Weissbach 2005]; 1 copy gene msrB [Ezraty 2005]; enzyme belongs to the metal-containing MsrB group I [Kauffmann 2005]; msrB (P0A746) [Lowther 2002, Bos 2013]
Reaction and mechanism in Escherichia coli: L-methionine (R)-sulfoxide + thioredoxin = L-methionine + thioredoxin disulfide + H2O (catalytic mechanism involving the formation of a sulfenic acid intermediate) [Weissbach 2005]; L-methionine (R)-sulfoxide + thioredoxin = L-methionine + thioredoxin disulfide + H2O (catalytic mechanism involves the formation of a sulfenic acid intermediate) [Ezraty 2005]; L-methionine (R)-sulfoxide + thioredoxin = L-methionine + thioredoxin disulfide + H2O (3-step ping pong reaction mechanism involving catalytic and recycling cysteine residues, formation of a sulfenic acid reaction intermediate, overview) [Boschi-Muller 2005]; L-methionine (R)-sulfoxide + thioredoxin = L-methionine + thioredoxin disulfide + H2O (mechanism, active site structure, conserved catalytic Cys residues are essential for activity, Cys residue recycling, overview) [Kauffmann 2005]; peptide-L-methionine + thioredoxin disulfide + H2O = peptide-L-methionine (R)-S-oxide + thioredoxin (catalytic mechanism and the role of cofactor recycling in vivo) [Sagher 2006]; peptide-L-methionine + thioredoxin disulfide + H2O = peptide-L-methionine (R)-S-oxide + thioredoxin (catalytic mechanism, overview) [Olry 2005]
Natural substrates and products in Escherichia coli: L-methionine (R)-sulfoxide + thioredoxin -> L-methionine + thioredoxin disulfide + H2O (enzyme is involved in repairing of oxidized methionine residues in proteins) [Grimaud 2001]; enzyme contributes to resistance against cadmium, physiological role [Grimaud 2001]; calmodulin-L-methionine (R)-sulfoxide + thioredoxin -> calmodulin-L-methionine + thioredoxin disulfide + H2O [Weissbach 2002]; L-methionine (R)-sulfoxide + thioredoxin -> L-methionine + thioredoxin disulfide + H2O (substrates are peptides and proteins) [Weissbach 2002]; protein-L-methionine-(R)-sulfoxide + thioredoxin -> protein-L-methionine + thioredoxin disulfide + H2O (MsrB is specific for the R-form, the membrane-associated isozyme reduces both R- and S-stereoisomers of methionine sulfoxide, N-acetylmethionine sulfoxide, and D-Ala-Met-enkephalin) [Spector 2003]; sulindac + thioredoxin -> sulindac sulfide + thioredoxin disulfide + H2O (activation of the antiinflammatory drug with anti-tumorigenic activity, which acts via inhibition of cyclooxygenases 1 and 2) [Etienne 2003]; L-methionine (R)-sulfoxide + thioredoxin -> L-methionine + thioredoxin disulfide + H2O (membrane-bound enzyme form Mem-R,S-Msr, enzyme form MsrB is specific for the R-form, MsrB enzyme form variants with specificities for either free or protein-bound methionine, Mem-R,S-Msr also posesses MsrA activity utilizing L-methionine (S)-sulfoxide as substrate) [Weissbach 2005]; the enzyme protects cells against oxidative damage and plays a role in age-related misfunctions [Weissbach 2005]; sulindac + thioredoxin -> sulindac sulfide + thioredoxin disulfide (activation of a methionine sulfoxide-containing prodrug, activity with membrane-bound enzyme form Mem-R,S-Msr and MsrA; product: activated drug which inhibits cyclooxygenase 1 and 2 and exhibiting anti-inflammatory activity) [Weissbach 2005]; L-methionine (R)-sulfoxide + thioredoxin -> L-methionine + thioredoxin disulfide + H2O (MsrB is specific for the R-form) [Moskovitz 2005a, Ezraty 2005, Petropoulos 2005]; recycling of free methionine, enzyme reverses the oxidative damage at methionine protein residues oxidized to methionine sulfoxide being a major cause of aging, Msr can regulate protein function, be involved in signal transduction, and prevent accumulation of faulty proteins, MsrB has several different physiological repair and regulatory functions, overview [Moskovitz 2005a]; enzyme repairs oxidatively damaged free and protein bound methionine and recycles it from methionine sulfoxide, role of the MsrA/MsrB repair pathway in cellular protein dynamics, the MsrA/MsrB repair pathway is involved in the signal recognition particle-dependent protein targeting pathway, regulation mechanism of gene expression, overview [Ezraty 2005]
Natural substrates and products in Escherichia coli: L-methionine (R)-sulfoxide + thioredoxin -> L-methionine + thioredoxin disulfide + H2O (MsrB is specific for the R-form, active on free and protein-bound methionine, the latter is bound more efficiently) [Boschi-Muller 2005]; cellular system of balancing native proteins and oxidatively damaged proteins by use of protein biosynthesis, protein oxidative modification, protein elimination, and oxidized protein repair involving the enzyme, overview, enzyme protects against oxidative damage of proteins [Petropoulos 2005]; L-methionine-(R)-S-oxide + thioredoxin -> L-methionine + thioredoxin disulfide + H2O (the cofactor thioredoxin can be recycled in vivo by thionein due to its high content of cysteines, overview) [Sagher 2006]; L-methionine-(R)-S-oxide + thioredoxin -> L-methionine + thioredoxin disulfide + H2O (stereospecific reduction) [Olry 2005]
Substrates and products in Escherichia coli: L-methionine (R)-sulfoxide + thioredoxin -> L-methionine + thioredoxin disulfide + H2O (MsrB is specific for the R-form of the substrate) [Grimaud 2001]; oxidized calmodulin + thioredoxin -> partially reduced calmodulin + thioredoxin disulfide (enzyme reduces L-methionine (R)-sulfoxide of the protein substrate) [Grimaud 2001]; L-methionine (R)-sulfoxide + dithiothreitol -> L-methionine + dithiothreitol disulfide [Weissbach 2002]; L-methionine (R)-sulfoxide + thioredoxin -> L-methionine + thioredoxin disulfide + H2O [Weissbach 2002]; MsrB is specific for the R-form of the substrate [Weissbach 2002]; L-methionine (R)-sulfoxide + thioredoxin -> L-methionine + thioredoxin disulfide + H2O (MsrB is specific for the R-form, the membrane-associated isozyme reduces both R- and S-stereoisomers of methionine sulfoxide in proteins) [Spector 2003]; the enzymes utilize free and protein-bound L-methionine and N-acetyl-L-methionine as substrates, the membrane-associated isozyme also shows MsrA activity utilizing L-methionine (S)-sulfoxide and N-acetyl-L-methionine (S)-sulfoxide as substrates [Spector 2003]; N-acetyl-L-methionine (R)-sulfoxide + thioredoxin -> N-acetyl-L-methionine + thioredoxin disulfide + H2O (MsrB is specific for the R-form, the membrane-associated isozyme reduces both R- and S-stereoisomers) [Spector 2003]; substrate specificity of enzyme forms with R-form of free and protein-bound methionine sulfoxide, overview [Etienne 2003]; sulindac + thioredoxin -> sulindac sulfide + thioredoxin disulfide + H2O (highest activity by a membrane bound enzyme form Mem-R,S-Msr, which preferentially reduces the R-substrate form, no activity by enzyme forms fRMsr, fSMsr, low activity by enzyme forms MsrB) [Etienne 2003]; L-methionine (R)-sulfoxide + thioredoxin -> L-methionine + thioredoxin disulfide + H2O (membrane-bound enzyme form Mem-R,S-Msr) [Weissbach 2005]; L-methionine sulfoxide enkephalin + thioredoxin -> L-methionine enkephalin (membrane-bound enzyme form Mem-R,S-Msr) [Weissbach 2005]; substrate specificity of the different enzyme forms, overview, enzyme reduces oxidized methionine residues of the ribosomal protein L12, which becomes reversibly inactivated and forms monomers instead of dimers upon oxidation, Mem-R,S-Msr also posesses MsrA activity utilizing L-methionine (S)-sulfoxide as substrate [Weissbach 2005]; N-acetyl-L-methionine (R,S)-sulfoxide + thioredoxin -> N-acetyl-L-methionine + thioredoxin disulfide (membrane-bound enzyme form Mem-R,S-Msr) [Weissbach 2005]
Substrates and products in Escherichia coli: sulindac + thioredoxin -> sulindac sulfide + thioredoxin disulfide (activity with membrane-bound enzyme form Mem-R,S-Msr and MsrA) [Weissbach 2005]; enzyme acts on free and protein-bound methionine [Ezraty 2005]; the reduction step is rate-determining [Boschi-Muller 2005]; L-methionine (R)-sulfoxide + thioredoxin -> L-methionine + thioredoxin disulfide + H2O (MsrB is specific for the R-isomer, no activity with the S-isomer) [Lowther 2002]; L-methionine-(R)-S-oxide + DTT -> L-methionine + DTT disulfide + H2O [Sagher 2006]; L-methionine-(R)-S-oxide + thioredoxin -> L-methionine + thioredoxin disulfide + H2O [Sagher 2006]
Cofactors in Escherichia coli: thioredoxin [Grimaud 2001, Spector 2003, Etienne 2003, Moskovitz 2005a, Ezraty 2005, Petropoulos 2005, Lowther 2002, Olry 2005]; dithiothreitol (utilized in vitro) [Weissbach 2002]; thioredoxin (physiologic cofactor) [Weissbach 2002]; dithiothreitol (MsrB can also utilize DTT as reductant, the membrane-isozyme shows only poor activity) [Spector 2003]; no activity with DTT as cofactor by membrane-bound enzyme form Mem-R,S-Msr [Weissbach 2005]; NADPH (membrane-bound enzyme form Mem-R,S-Msr) [Weissbach 2005]; thioredoxin (preferred cofactor) [Weissbach 2005]; DTT can partially substitute for thioredoxin in vitro, low activity [Boschi-Muller 2005]; thioredoxin (physiological cofactor) [Boschi-Muller 2005]; dithiothreitol (can substitute for thioredoxin in vitro) [Sagher 2006]; thioredoxin (preferred and natural cofactor, the cofactor can be recycled in vivo by reduction via zinc-containing metallothionein, Zn-MT, after removal of the zinc ion due to its high content of cysteines, mechanism, overview) [Sagher 2006]
Metals and ions in Escherichia coli: Zn2+ (about 50% of MsrB binds a zinc atom in opposite direction of the active site, enzyme contains the CXXC motif, binding of Zn2+ modulates the catalytic efficiency via structural changes) [Boschi-Muller 2005]; enzyme belongs to the metal-containing MsrB group I [Kauffmann 2005]; Zn2+ (binding by residues at positions 45, 48, 94, and 97, 2 CXXC-motifs, role in catalysis) [Kauffmann 2005]; Fe2+ (with Zn2+ in a ratio of 1 mol per mole of enzyme, tight metal binding) [Olry 2005]; the zinc:iron ratio is 8:2 to 6:4, metal content of wild-type and mutant enzymes, overview [Olry 2005]; Zn2+ (with Fe2+ in a ratio of 1 mol per mole of enzyme, tight metal binding, the metal binding site is composed of two CXXC motifs located at the opposite side of the active site, role in catalysis and structural stability, overview) [Olry 2005]
Inhibitors (-) in Escherichia coli: 3-carboxy 4-nitrobenzenethiol (binds specifically to the sulfenic acid reaction intermediate) [Boschi-Muller 2005]; dimedone (binds specifically to the sulfenic acid reaction intermediate) [Boschi-Muller 2005]; no inhibition by EDTA, 1,10-phenanthroline, and pyridine 2,6-dicarboxylic acid [Olry 2005]
KM in Escherichia coli: thermodynamics and kinetics of wild-type and mutant MsrB [Olry 2005]
kcat in Escherichia coli: 0.01 s-1 for L-methionine (R)-sulfoxide (in vitro, substrate free L-methionine (R)-sulfoxide) [Grimaud 2001]
Specific activity in Escherichia coli: in vivo MsrB activity is below detection limit [Weissbach 2002]; 0.00022 µmol/min/mg (MsrB, substrate N-acetyl-L-methionine-(R)-sulfoxide) [Spector 2003]; 0.0004 µmol/min/mg (membrane vesicles, substrate N-acetyl-L-methionine-(R)-sulfoxide) [Spector 2003]; 0.000085 µmol/min/mg (enzyme form Mem-R,S-Msr) [Etienne 2003]; 0.00009 µmol/min/mg (enzyme form Mem-R,S-Msr, substrate sulindac) [Weissbach 2005]; 0.0048 µmol/min/mg (wild-type strain, substrate L-methionine (R)-sulfoxide) [Weissbach 2005]; 0.085 µmol/min/mg (purified recombinant CBS-1, substrate L-methionine (R)-sulfoxide) [Lowther 2002]
Expression in Escherichia coli: sRNA RyhB is a direct regulator of the MsrB. RyhB down-regulates MsrB transcripts along with Hfq and RNaseE proteins. Mutations in the ryhB, fur, hfq, or RNaseE-encoded genes result in iron-insensitive expression of MsrB. RyhB pairing to msrB mRNA prevents efficient ribosome binding and thereby inhibits translation initiation. Both RyhB-pairing sites are required to decrease msrB expression [Bos 2013]
Localisation in Escherichia coli: membrane [Spector 2003]; membrane (membrane-associated enzyme MsrB) [Etienne 2003]; microsome [Etienne 2003]; mitochondrion [Etienne 2003]; membrane (enzyme form Mem-R,S-Msr) [Weissbach 2005]
Variants in Escherichia coli: construction of a MsrA/MsrB double mutant [Spector 2003]; construction of a msrA/msrB double mutant for detection of additional enzyme form activities [Weissbach 2005]; H2O2 shortens the life span of cells in constructed null mutants [Moskovitz 2005a]; C45D/C48S/C94S/C97S (site-directed mutagenesis, the mutant MsrB loses binding ability for Zn2+ and Fe2+, and shows no catalytic activity in presence of thioredoxin or DTT, substitution of the two cysteine residues of MsrB results in complete loss of the enzyme's metal binding and reductase activity) [Olry 2005]
Subunits in Escherichia coli: MsrB has a highly conserved sequence among organisms [Grimaud 2001]; analysis of three-dimensional structure and active site structure [Kauffmann 2005]
pH optimum in Escherichia coli: 7.5 (assay at) [Grimaud 2001]; 7.4 (assay at) [Spector 2003, Etienne 2003]; 8 (assay at) [Boschi-Muller 2005]; 6.9 (assay at) [Lowther 2002]
Temperature optimum in Escherichia coli: 37 °C (assay at) [Grimaud 2001, Spector 2003, Etienne 2003, Lowther 2002]; 25 °C (assay at) [Boschi-Muller 2005, Olry 2005]
Cloning in Escherichia coli: gene msrB, overexpression of wild-type enzyme and mutant enzymes in Escherichia coli strain DH5alpha [Grimaud 2001]; gene msrB, located in the chromosome at 40.09 min, respectively, regulation mechanism of gene expression, overview [Ezraty 2005]; yeaA, overexpression of the His-tagged enzyme in Escherichia coli [Lowther 2002]
Purification in Escherichia coli: recombinant enzyme from Escherichia coli strain DH5alpha [Grimaud 2001]; recombinant MsrB [Etienne 2003]; recombinant His-tagged enzyme from Escherichia coli [Lowther 2002]
Application in Escherichia coli: synthesis (enzyme can be useful in the development and action of anti-cancer and anti-inflammation drugs) [Weissbach 2005]
Names used in Escherichia coli: methionine sulfoxide reductase [Grimaud 2001, Weissbach 2005, Moskovitz 2005a, Ezraty 2005, Boschi-Muller 2005, Lowther 2002]; MsrB [Grimaud 2001, Weissbach 2002, Spector 2003, Weissbach 2005, Moskovitz 2005a, Ezraty 2005, Boschi-Muller 2005, Kauffmann 2005, Petropoulos 2005, Sagher 2006, Olry 2005]; SelR [Grimaud 2001]; peptide methionine sulfoxide reductase [Weissbach 2002, Spector 2003, Petropoulos 2005]; YeaA [Weissbach 2002, Lowther 2002]; MSR [Weissbach 2005]; peptide methionine sulfoxide reductase type B [Kauffmann 2005]; methionine-R-sulfoxide reductase B [Olry 2005]

Protein in Neisseria meningitidis: PilB enzyme has 2 catalytic domains showing MsrA, methionine S-oxide reductase (S-form oxidizing), and MsrB, methionine S-oxide reductase (R-form oxidizing), activity, respectively [Olry 2002]; enzyme PILB, a peptide methionine sulfoxide reductase with 2 subdomains MsrA and MsrB with opposite stereospecificity, MsrA activity belongs to EC 1.8.4.B2 [Kauffmann 2002]; studied in [Olry 2004, Ezraty 2005, Kim 2007, Quinternet 2008, Neiers 2007]; gene msr encodes an enzyme showing both MsrA, EC 1.8.4.B2, and MsrB activity [Weissbach 2005]; 2 structurally unrelated enzymes with different stereospecificity, MsrA, EC 1.8.4.B2, and MsrB, which occur in different variants, but are located on one protein [Boschi-Muller 2005]; enzyme belongs to the MsrB group IIS [Kauffmann 2005]; bifunctional enzyme MsrA/B [Olry 2005]; msrAB (Q9JWM8) [Boschi-Muller 2008, Ranaivoson 2009]
Reaction and mechanism in Neisseria meningitidis: L-methionine (R)-sulfoxide + thioredoxin = L-methionine + thioredoxin disulfide + H2O (reaction mechanism, Cys494 and Cys439 are involved) [Olry 2002]; L-methionine (R)-sulfoxide + thioredoxin = L-methionine + thioredoxin disulfide + H2O (three-step catalytic mechanism, influence of pH on reaction mechanism, overview) [Olry 2004]; L-methionine (R)-sulfoxide + thioredoxin = L-methionine + thioredoxin disulfide + H2O (catalytic mechanism involves the formation of a sulfenic acid intermediate) [Ezraty 2005]; L-methionine (R)-sulfoxide + thioredoxin = L-methionine + thioredoxin disulfide + H2O (3-step ping pong reaction mechanism involving catalytic and recycling cysteine residues, formation of a sulfenic acid reaction intermediate, overview) [Boschi-Muller 2005]; L-methionine (R)-sulfoxide + thioredoxin = L-methionine + thioredoxin disulfide + H2O (mechanism, active site structure, conserved catalytic Cys residues are essential for activity, Cys residue recycling, overview) [Kauffmann 2005]; peptide-L-methionine + thioredoxin disulfide + H2O = peptide-L-methionine (R)-S-oxide + thioredoxin (catalytic mechanism, overview) [Olry 2005]; L-methionine + thioredoxin disulfide + H2O = L-methionine (S)-S-oxide + thioredoxin (proposed catalytic mechanism of the reductase step of MsrB) [Boschi-Muller 2008]; peptide-L-methionine + thioredoxin disulfide + H2O = peptide-L-methionine (S)-S-oxide + thioredoxin (formation of the MsrB substrate complex leads to an activation of the catalytic Cys-117 characterized by a decreased pKapp of about 2.7 pH units. The catalytic active MsrB form is the Cys117-/His103+ species with a pKapp of 6.6 and 8.3, respectively. His103 and to a lesser extent His100, Asn119, and Thr26 (via a water molecule) participate in the stabilization of the polarized form of the sulfoxide function and of the transition state. Trp65 is essential for the catalytic efficiency of the reductase step by optimizing the position of the substrate in the active site) [Neiers 2007]
Natural substrates and products in Neisseria meningitidis: L-methionine (R,S)-sulfoxide + thioredoxin -> L-methionine + thioredoxin disulfide (the enzyme protects cells against oxidative damage and plays a role in age-related misfunctions) [Weissbach 2005]; L-methionine (R)-sulfoxide + thioredoxin -> L-methionine + thioredoxin disulfide + H2O (MsrB is specific for the R-form) [Ezraty 2005]; enzyme acts on free and protein-bound methionine [Ezraty 2005]; L-methionine-(R)-S-oxide + thioredoxin -> L-methionine + thioredoxin disulfide + H2O (stereospecific reduction) [Olry 2005]; the secreted form of the PilB protein was proposed to be involved in pathogen survival fighting against the defensive hosts oxidative burst [Quinternet 2008]
Substrates and products in Neisseria meningitidis: L-methionine (R)-sulfoxide + thioredoxin -> L-methionine + thioredoxin disulfide + H2O (MsrB activity of the tandem domains of PilB, the MsrB domain alone does not utilize the S-isomer) [Olry 2002]; substrate specificity of MsrB activity, diverse substrates, overview [Olry 2002]; acetyl-L-methionine (R)-sulfoxide methyl ester + thioredoxin -> L-methionine methyl ester + thioredoxin disulfide + H2O (the affinity of MsrB to acetyl-L-methionine (R)-sulfoxide methyl ester is higher than to L-methionine (R)-sulfoxide) [Olry 2004]; acetyl-L-methionine (R)-sulfoxide N-methyl ester + thioredoxin <=> L-methionine methyl ester + thioredoxin disulfide + H2O [Olry 2004]; L-methionine (R)-sulfoxide + thioredoxin -> L-methionine + thioredoxin disulfide + H2O (MsrB specifically reduces the R-form of methionine sulfoxide) [Olry 2004]; L-methionine (R,S)-sulfoxide + thioredoxin -> L-methionine + thioredoxin disulfide (enzyme MsrA/B shows both MsrA and MsrB activity, free and protein-bound methionine) [Weissbach 2005]; (S)-1-nonen-4-ol + thioredoxin <=> ? [Boschi-Muller 2005]; DL-methionine (R)-sulfoxide + thioredoxin -> DL-methionine + thioredoxin disulfide + H2O (enzyme MsrB is specific for the R-form, active on free and protein-bound methionine, the latter is bound more efficiently) [Boschi-Muller 2005]; substrate specificities of enzymes, the reduction step is rate-determining [Boschi-Muller 2005]; N-acetyl-L-methionine (R)-sulfoxide methyl ester + thioredoxin -> N-acetyl-L-methionine methyl ester + thioredoxin disulfide (enzyme MsrB) [Boschi-Muller 2005]; L-methionine-(R)-S-oxide + DTT -> L-methionine + DTT disulfide + H2O (stereospecific reduction) [Olry 2005]; the bifunctional enzyme catalyzes both reactions of MsrB or PilB, EC 1.8.4.12, and of MsrA or PilA, EC 1.8.4.11, the catalytic sites for the two different activities are localized separatly on the enzyme molecule, overview [Olry 2005]; the PilB protein of Neisseria meningitidis contains a MsrA domain and a MsrB domain [Boschi-Muller 2008]; acetyl-L-methionine-(R)-S-oxide-NHMe + thioredoxin -> ? [Neiers 2007]; L-methionine (R)-sulfoxide + thioredoxin -> L-methionine + thioredoxin disulfide + H2O (specific substrate) [Ranaivoson 2009]
Cofactors in Neisseria meningitidis: dithiothreitol [Olry 2002]; thioredoxin [Olry 2002, Weissbach 2005, Ezraty 2005, Olry 2005, Ranaivoson 2009]; thioredoxin (dependent on) [Olry 2004]; DTT can substitute for thioredoxin in vitro [Boschi-Muller 2005]; thioredoxin (physiological cofactor) [Boschi-Muller 2005]; dithiothreitol (can substitute for thioredoxin) [Olry 2005]
Metals and ions in Neisseria meningitidis: content of free cysteinyl residues in wild-type and mutant enzymes, MsrA and MsrB domains, overview [Olry 2002]; Zn2+ (about 50% of MsrB binds a zinc atom in opposite direction of the active site, enzyme contains the CXXC motif, binding of Zn2+ modulates the catalytic efficiency via structural changes) [Boschi-Muller 2005]; wild-type MsrB of Neisseria meningitidis is no metal-binding enzyme, but contains a preformed metal binding site, metal binding to MsrB results in inhibition of binary complex formation between oxidized MsrB and reduced thioredoxin but not between reduced MsrB and substrate, metal content of wild-type and mutant enzymes, overview [Olry 2005]; selenium (selenocysteine-containing) [Kim 2007]
Inhibitors (-) in Neisseria meningitidis: 3-carboxy 4-nitrobenzenethiol (binds specifically to the sulfenic acid reaction intermediate) [Boschi-Muller 2005]; dimedone (binds specifically to the sulfenic acid reaction intermediate) [Boschi-Muller 2005]
KM in Neisseria meningitidis: kinetics [Olry 2002]; 0.034 mM for thioredoxin (MsrB activity of PILB, pH 8.0, 25°C) [Olry 2002]; 56 mM for L-methionine (R,S)-sulfoxide (MsrB activity of PILB, pH 8.0, 25°C) [Olry 2002]; stopped flow kinetics, steady-state kinetics [Olry 2004]; 0.026 mM for thioredoxin (pH 5.5, 25°C) [Olry 2004]; 0.14 mM for acetyl-L-methionine (R)-sulfoxide N-methyl ester (pH 5.5, 25°C) [Olry 2004]; 2.2 mM for acetyl-L-methionine (R)-sulfoxide N-methyl ester (pH 8.0, 25°C) [Olry 2004]; 7 mM for thioredoxin (pH 8.0, 25°C) [Olry 2004]; kinetic mechanism [Boschi-Muller 2005]; 0.058 mM for thioredoxin (MsrB, pH 8.0, 25°C, substrate acetyl-L-methionine (R)-sulfoxide N-methyl ester) [Boschi-Muller 2005]; 1.2 mM for (S)-1-nonen-4-ol (MsrB, pH 8.0, 25°C, cofactor thioredoxin) [Boschi-Muller 2005]; thermodynamics and kinetics of wild-type and mutant MsrB [Olry 2005]; reductase step kinetic parameters of the wild-type and mutated MsrB [Neiers 2007]
kcat in Neisseria meningitidis: 2.8 s-1 for L-methionine (R,S)-sulfoxide (MsrB activity of PILB, pH 8.0, 25°C) [Olry 2002]; 1.1 s-1 for (S)-1-nonen-4-ol (MsrB, pH 8.0, 25°C, cofactor thioredoxin) [Boschi-Muller 2005]; reductase step kinetic parameters of the wild-type and mutated MsrB [Neiers 2007]
Specific activity in Neisseria meningitidis: 3 µmol/min/mg (recombinant wild-type MsrB domain, cosubstrate dithiothreitol) [Olry 2002]; 4.2 µmol/min/mg (recombinant wild-type MsrA/MsrB, cosubstrate dithiothreitol) [Olry 2002]; 12 µmol/min/mg (recombinant wild-type MsrB domain, cosubstrate thioredoxin) [Olry 2002]; 170 µmol/min/mg (recombinant wild-type MsrA/MsrB, cosubstrate thioredoxin) [Olry 2002]
Variants in Neisseria meningitidis: C439S (site-directed mutagenesis, MsrA domain of PILB, mutant is inactive with thioredoxin, but about 10fold more active than the wild-type enzyme MsrA domain) [Olry 2002]; C494S (site-directed mutagenesis, MsrA domain of PILB, inactive mutant) [Olry 2002]; C63S (site-directed mutagenesis, the mutant accumulates the sulfenic acid intermediate, while the wild-type accumulates the disulfide intermediate) [Olry 2004]; W65F (site-directed mutagenesis, structural change of substrate binding and active site structure compared to the wild-type enzyme) [Olry 2004]; mutation of the recycling Cys to Ser results in an enzyme forming methionine but without recycling activity, while exchange of the catalytic Cys for Ser causes complete loss of activity [Boschi-Muller 2005]; D45C/S48C/S94C/A97C (site-directed mutagenesis, the mutant MsrB shows increased binding of Zn2+ and Fe2+ compared to the wild-type enzyme, overview, introduction of two cysteine residues into Neisseria meningitidis MsrB analogously to the Escherichia coli enzyme results in increased tight binding of zinc to and strongly increased thermal stability with wild-type reductase activity but no thioredoxin recycling activity) [Olry 2005]
Subunits in Neisseria meningitidis: x * 16374, about, recombinant wild-type MsrB domain, mass spectrometry [Olry 2002]; MsrB activity is located on the C-terminal domain of PILB, the fused domains are folded entities [Olry 2002]; x * 16372.0, recombinant MsrB, mass spectrometry, x * 16467.2, recombinant selenomethionine-MsrB, mass spectrometry [Kauffmann 2002]; monomer [Olry 2004, Boschi-Muller 2005]; MsrB and enzyme MsrA, EC 1.8.4.11, form domains of a single polypeptide together with a third thioredoxin-like domain [Ezraty 2005]; the enzyme forms are produced as individual folded entities, but in vivo the enzyme is part of a three-domain protein named PILB, with the central domain exhibiting MsrA activity, and the C-terminal domain showing MsrB activity [Boschi-Muller 2005]; analysis of three-dimensional structure and active site structure [Kauffmann 2005]; solution structure and dynamics of the N-terminal domain from Neisseria meningitidis, in its reduced and oxidized forms [Quinternet 2008]
Molecular weight in Neisseria meningitidis: 16374 Da (x * 16374, about, recombinant wild-type MsrB domain, mass spectrometry) [Olry 2002]
pH optimum in Neisseria meningitidis: 8 (assay at) [Boschi-Muller 2005]
Temperature optimum in Neisseria meningitidis: 25 °C (assay at) [Boschi-Muller 2005, Olry 2005]

References:
[Grimaud 2001] Grimaud, R.; Ezraty, B.; Mitchell, J.K.; Lafitte, D.; Briand, C.; Derrick, P.J.; Barras, F. Repair of oxidized proteins: identification of a new methionine sulfoxide reductase (2001), J. Biol. Chem., 276, 48915-48920.
[Olry 2002] Olry, A.; Boschi-Muller, S.; Marraud, M.; Sanglier-Cianferani, S.; Van Dorsselear, A.; Branlant, G. Characterization of the methionine sulfoxide reductase activities of PILB, a probable virulence factor from Neisseria meningitidis (2002), J. Biol. Chem., 277, 12016-12022.
[Kauffmann 2002] Kauffmann, B.; Favier, F.; Olry, A.; Boschi-Muller, S.; Carpentier, P.; Branlant, G.; Aubry, A. Crystallization and preliminary X-ray diffraction studies of the peptide methionine sulfoxide reductase B domain of Neisseria meningitidis PILB (2002), Acta Crystallogr. Sect. D, 58, 1467-1469.
[Weissbach 2002] Weissbach, H.; Etienne, F.; Hoshi, T.; Heinemann, S.H.; Lowther, W.T.; Matthews, B.; St John, G.; Nathan, C.; Brot, N. Peptide methionine sulfoxide reductase: structure, mechanism of action, and biological function (2002), Arch. Biochem. Biophys., 397, 172-178.
[Spector 2003] Spector, D.; Etienne, F.; Brot, N.; Weissbach, H. New membrane-associated and soluble peptide methionine sulfoxide reductases in Escherichia coli (2003), Biochem. Biophys. Res. Commun., 302, 284-289.
[Etienne 2003] Etienne, F.; Resnick, L.; Sagher, D.; Brot, N.; Weissbach, H. Reduction of Sulindac to its active metabolite, sulindac sulfide: assay and role of the methionine sulfoxide reductase system (2003), Biochem. Biophys. Res. Commun., 312, 1005-1010.
[Olry 2004] Olry, A.; Boschi-Muller, S.; Branlant, G. Kinetic characterization of the catalytic mechanism of methionine sulfoxide reductase B from Neisseria meningitidis (2004), Biochemistry, 43, 11616-11622.
[Weissbach 2005] Weissbach, H.; Resnick, L.; Brot, N. Methionine sulfoxide reductases: history and cellular role in protecting against oxidative damage (2005), Biochim. Biophys. Acta, 1703, 203-212.
[Moskovitz 2005a] Moskovitz, J. Methionine sulfoxide reductases: ubiquitous enzymes involved in antioxidant defense, protein regulation, and prevention of aging-associated diseases (2005), Biochim. Biophys. Acta, 1703, 213-219.
[Ezraty 2005] Ezraty, B.; Aussel, L.; Barras, F. Methionine sulfoxide reductases in prokaryotes (2005), Biochim. Biophys. Acta, 1703, 221-229.
[Boschi-Muller 2005] Boschi-Muller, S.; Olry, A.; Antoine, M.; Branlant, G. The enzymology and biochemistry of methionine sulfoxide reductases (2005), Biochim. Biophys. Acta, 1703, 231-238.
[Kauffmann 2005] Kauffmann, B.; Aubry, A.; Favier, F. The three-dimensional structures of peptide methionine sulfoxide reductases: current knowledge and open questions (2005), Biochim. Biophys. Acta, 1703, 249-260.
[Petropoulos 2005] Petropoulos, I.; Friguet, B. Protein maintenance in aging and replicative senescence: a role for the peptide methionine sulfoxide reductases (2005), Biochim. Biophys. Acta, 1703, 261-266.
[Lowther 2002] Lowther, W.T.; Weissbach, H.; Etienne, F.; Brot, N.; Matthews, B.W. The mirrored methionine sulfoxide reductases of Neisseria gonorrhoeae pilB (2002), Nat. Struct. Biol., 9, 348-352.
[Gustavsson 2002] Gustavsson, N.; Kokke, B.P.; Harndahl, U.; Silow, M.; Bechtold, U.; Poghosyan, Z.; Murphy, D.; Boelens, W.C.; Sundby, C. A peptide methionine sulfoxide reductase highly expressed in photosynthetic tissue in Arabidopsis thaliana can protect the chaperone-like activity of a chloroplast-localized small heat shock protein (2002), Plant J., 29, 545-553.
[Moskovitz 2005b] Moskovitz, J. Roles of methionine suldfoxide reductases in antioxidant defense, protein regulation and survival (2005), Curr. Pharm. Des., 11, 1451-1457.
[Vieira Dos Santos 2005] Vieira Dos Santos, C.; Cuine, S.; Rouhier, N.; Rey, P. The Arabidopsis plastidic methionine sulfoxide reductase B proteins. Sequence and activity characteristics, comparison of the expression with plastidic methionine sulfoxide reductase A, and induction by photooxidative stress (2005), Plant Physiol., 138, 909-922.
[Sagher 2006] Sagher, D.; Brunell, D.; Hejtmancik, J.F.; Kantorow, M.; Brot, N.; Weissbach, H. Thionein can serve as a reducing agent for the methionine sulfoxide reductases (2006), Proc. Natl. Acad. Sci. USA, 103, 8656-8661.
[Olry 2005] Olry, A.; Boschi-Muller, S.; Yu, H.; Burnel, D.; Branlant, G. Insights into the role of the metal binding site in methionine-R-sulfoxide reductases B (2005), Protein Sci., 14, 2828-2837.
[Boschi-Muller 2008] Boschi-Muller, S.; Gand, A.; Branlant, G. The methionine sulfoxide reductases: Catalysis and substrate specificities (2008), Arch. Biochem. Biophys., 474, 266-273.
[Kim 2007] Kim, H.Y.; Gladyshev, V.N. Methionine sulfoxide reductases: selenoprotein forms and roles in antioxidant protein repair in mammals (2007), Biochem. J., 407, 321-329.
[Quinternet 2008] Quinternet, M.; Tsan, P.; Neiers, F.; Beaufils, C.; Boschi-Muller, S.; Averlant-Petit, M.C.; Branlant, G.; Cung, M.T. Solution structure and dynamics of the reduced and oxidized forms of the N-terminal domain of PilB from Neisseria meningitidis (2008), Biochemistry, 47, 8577-8589.
[Neiers 2007] Neiers, F.; Sonkaria, S.; Olry, A.; Boschi-Muller, S.; Branlant, G. Characterization of the amino acids from Neisseria meningitidis methionine sulfoxide reductase B involved in the chemical catalysis and substrate specificity of the reductase step (2007), J. Biol. Chem., 282, 32397-32405.
[Kwon 2007] Kwon, S.J.; Kwon, S.I.; Bae, M.S.; Cho, E.J.; Park, O.K. Role of the methionine sulfoxide reductase MsrB3 in cold acclimation in Arabidopsis (2007), Plant Cell Physiol., 48, 1713-1723.
[Tarrago 2009] Tarrago, L.; Laugier, E.; Zaffagnini, M.; Marchand, C.; Le Marechal, P.; Rouhier, N.; Lemaire, S.D.; Rey, P. Regeneration mechanisms of Arabidopsis thaliana methionine sulfoxide reductases B by glutaredoxins and thioredoxins (2009), J. Biol. Chem., 284, 18963-18971.
[Ranaivoson 2009] Ranaivoson, F.M.; Neiers, F.; Kauffmann, B.; Boschi-Muller, S.; Branlant, G.; Favier, F. Methionine sulfoxide reductase B displays a high level of flexibility (2009), J. Mol. Biol., 394, 83-93.
[Laugier 2010] Laugier, E.; Tarrago, L.; Santos, C.V.; Eymery, F.; Havaux, M.; Rey, P. Arabidopsis thaliana plastidial methionine sulfoxide reductases B, MSRBs, account for most leaf peptide MSR activity and are essential for growth under environmental constraints through a role in the preservation of photosystem antennae (2010), Plant J., 61, 271-282.
[Tarrago 2010] Tarrago, L.; Laugier, E.; Zaffagnini, M.; Marchand, C.H.; Le Marechal, P.; Lemaire, S.D.; Rey, P. Plant thioredoxin CDSP32 regenerates 1-Cys methionine sulfoxide reductase B activity through the direct reduction of sulfenic acid (2010), J. Biol. Chem., 285, 14964-14972.
[Li 2012] Li, C.W.; Lee, S.H.; Chieh, P.S.; Lin, C.S.; Wang, Y.C.; Chan, M.T. Arabidopsis root-abundant cytosolic methionine sulfoxide reductase B genes MsrB7 and MsrB8 are involved in tolerance to oxidative stress (2012), Plant Cell Physiol., 53, 1707-1719.
[Bos 2013] Bos, J.; Duverger, Y.; Thouvenot, B.; Chiaruttini, C.; Branlant, C.; Springer, M.; Charpentier, B.; Barras, F. The sRNA RyhB regulates the synthesis of the Escherichia coli methionine sulfoxide reductase MsrB but not MsrA (2013), PLoS ONE, 8, e63647 .
[Roy 2017] Roy, S.; Nandi, A. Arabidopsis thaliana methionine sulfoxide reductase B8 influences stress-induced cell death and effector-triggered immunity (2017), Plant Mol. Biol., 93, 109-120 .